Pathway: Antibiotic biosynthesis
Organism: Amycolatopsis balhimycina

Class: Antibiotic biosynthesis

Member: 3,5-dihydroxyphenylacetyl-CoA synthase, gene dpgA, UniProt Q939X3, EC 2.3.1.246
  4 malonyl-CoA + 4 H(+) = (3,5-dihydroxyphenyl)acetyl-CoA + 4 CO2 + 3 CoA + H2O [RHEA:44744] PMID:11495926, PMID:14744141
  Evidence for the pathway: curator inference (PMID:11495926)
